# (Z,S)-Jasmolone + Chrysanthemoyl-CoA <=> Jasmolin I
KEGG reaction R13664

## Equation
(Z,S)-Jasmolone + Chrysanthemoyl-CoA <=> Jasmolin I
